Relations of Homo sapiens GLMN in Comparative Toxicogenomics Database, through Pathway Commons
Gene-to-gene relations here were derived automatically, often by joining two papers through a shared chemical. They need not mean that one gene acts on the other.

GLMN has its state changed by OGA.
GLMN is affected by (-)-epigallocatechin 3-gallate [PMID 22079256]; 2,3,7,8-tetrachlorodibenzodioxine [PMID 21570461, 22574217]; 2-palmitoylglycerol [PMID 37199045]; N(alpha)-methyl-L-tryptophan [PMID 31054353]; Resveratrol [PMID 23557933]; Selenium [PMID 19244175]; Vitamin E [PMID 19244175]; aflatoxin M1 [PMID 30928695]; benzo[a]pyrene [PMID 30157460]; bisphenol A [PMID 25181051, 29275510, 31601247, 33670352]; cisplatin [PMID 27392435]; copper(II) sulfate [PMID 19549813]; coumestrol [PMID 19167446]; cyclosporin A [PMID 27989131]; dicrotophos [PMID 28302478]; enzyme inhibitor [PMID 23301498]; formaldehyde [PMID 20655997]; ivermectin [PMID 32959892]; leflunomide [PMID 28988120]; potassium chromate [PMID 22079256]; quercetin [PMID 21632981]; ribonucleotide; trichostatin A [PMID 24935251]; valproic acid [PMID 23179753, 24935251, 25979313, 27188386].